EGCG reverses human neutrophil elastase-induced migration in A549 cells by directly binding to HNE and by regulating A1-AT
EGCG reverses human neutrophil elastase-induced migration in A549 cells by directly binding to HNE and by regulating α1-AT. Yilixiati Xiaokaiti, et al. Sci Rep. 2015;5:11494. PMC4503950, F8

EGCG inhibits the activity of neutrophil elastase by directly binding to neutrophil elastase. EGCG enhances the expression of AAT by up-regulating the Akt/PI3K signaling pathway.

Candidate Homo sapiens genes, from OCR of the figure and alias matching: PIK3CG, PIK3CA, ELANE, AKT1, PIK3CB, AKT2, PIK3R5, PIK3R4, PIK3R6, PIK3R3, SERPINA1, PIK3CD, AKT3
